MNXR143465: phenyllactate:NADP+ oxidoreductase

Reaction: H(+) + 3-phenylpyruvate + NADPH = NADP(+) + (R)-3-phenyllactate
Mass and charge balanced.
Compounds:
- H(+) (MNXM1; mnx:PROTON), H, charge 1, SMILES [H+]
- 3-phenylpyruvate (MNXM730221; chebi:18005), C9H7O3, charge -1, SMILES O=C([O-])C(=O)CC1=CC=CC=C1
- NADPH (MNXM738702; chebi:57783), C21H26N7O17P3, charge -4, SMILES NC(=O)C1=CN([C@@H]2O[C@H](COP(=O)([O-])OP(=O)([O-])OC[C@H]3O[C@@H](N4C=NC5=C4N=CN=C5N)[C@H](OP(=O)([O-])[O-])[C@@H]3O)[C@@H](O)[C@H]2O)C=CC1
- NADP(+) (MNXM5; chebi:58349), C21H25N7O17P3, charge -3, SMILES NC(=O)C1=CC=C[N+]([C@@H]2O[C@H](COP(=O)([O-])OP(=O)([O-])OC[C@H]3O[C@@H](N4C=NC5=C4N=CN=C5N)[C@H](OP(=O)([O-])[O-])[C@@H]3O)[C@@H](O)[C@H]2O)=C1
- (R)-3-phenyllactate (MNXM726662; chebi:11009), C9H9O3, charge -1, SMILES O=C([O-])[C@H](O)CC1=CC=CC=C1
EC numbers: 1.1.1.222 (Transferred entry: 1.1.1.110); 1.1.1.237 (hydroxyphenylpyruvate reductase); 1.1.1.28 (D-lactate dehydrogenase)

The same reaction in each source database:
- KEGG R01371 (phenyllactate:NADP+ oxidoreductase): Phenyllactate + NADP+ <=> Phenylpyruvate + NADPH + H+
- SABIO-RK 1573: NADP+ + Phenyllactate = H+ + NADPH + Phenylpyruvate
- ModelSEED rxn00998 (Phenyllactate:NADP+ oxidoreductase; R01371): NADP + PLCT = NADPH + H+ + Phenylpyruvate
